RHEA:80331: (1S)-1-acetoxy-luvungin A + acetyl-CoA = (1S)-1,7-diacetoxy-luvungin A + CoA

Left side:
- (1S)-1-acetoxy-luvungin A: CHEBI:231478; formula C34H50O9, charge 0; SMILES CC(=O)O[C@@H]1O[C@@H]([C@@H]2OC2(C)C)C[C@H]1[C@@H]1CC=C2[C@]3(C)[C@H](O)C[C@H]4C(C)(C)OC(=O)C[C@H](OC(C)=O)[C@]4(C)[C@H]3CC[C@]21C
- acetyl-CoA [acetyl-CoA(4−)]: CHEBI:57288; formula C23H34N7O17P3S, charge -4; SMILES CC(=O)SCCNC(=O)CCNC(=O)[C@H](O)C(C)(C)COP(=O)([O-])OP(=O)([O-])OC[C@H]1O[C@@H](n2cnc3c(N)ncnc32)[C@H](O)[C@@H]1OP(=O)([O-])[O-]
Right side:
- (1S)-1,7-diacetoxy-luvungin A: CHEBI:231479; formula C36H52O10, charge 0; SMILES CC(=O)O[C@@H]1O[C@@H]([C@@H]2OC2(C)C)C[C@H]1[C@@H]1CC=C2[C@]3(C)[C@H](OC(C)=O)C[C@H]4C(C)(C)OC(=O)C[C@H](OC(C)=O)[C@]4(C)[C@H]3CC[C@]21C
- CoA [coenzyme A(4−)]: CHEBI:57287; formula C21H32N7O16P3S, charge -4; SMILES CC(C)(COP(=O)([O-])OP(=O)([O-])OC[C@H]1O[C@@H](n2cnc3c(N)ncnc32)[C@H](O)[C@@H]1OP(=O)([O-])[O-])[C@@H](O)C(=O)NCCC(=O)NCCS
Reaction SMILES (left to right): [H][C@]12CC[C@]3(C)C(=CC[C@@]3([H])[C@@H]3C[C@H]([C@@H]4OC4(C)C)O[C@H]3OC(C)=O)[C@]1(C)[C@H](O)C[C@@]1([H])C(C)(C)OC(=O)C[C@H](OC(C)=O)[C@]21C.CC(=O)SCCNC(=O)CCNC(=O)[C@H](O)C(C)(C)COP(=O)([O-])OP(=O)([O-])OC[C@H]1O[C@@H](N2C=NC3=C2N=CN=C3N)[C@H](O)[C@@H]1OP(=O)([O-])[O-]>>[H][C@]12CC[C@]3(C)C(=CC[C@@]3([H])[C@@H]3C[C@H]([C@@H]4OC4(C)C)O[C@H]3OC(C)=O)[C@]1(C)[C@H](OC(C)=O)C[C@@]1([H])C(C)(C)OC(=O)C[C@H](OC(C)=O)[C@]21C.CC(C)(COP(=O)([O-])OP(=O)([O-])OC[C@H]1O[C@@H](N2C=NC3=C2N=CN=C3N)[C@H](O)[C@@H]1OP(=O)([O-])[O-])[C@@H](O)C(=O)NCCC(=O)NCCS
Status: approved, chemically balanced.

Enzymes curated in Swiss-Prot (1 proteins, 1 organisms):
- Citrus sinensis (Sweet orange) (Citrus aurantium var. sinensis): L7AT, Limonoid 7-O-acetyltransferse (A0A067ETA8; physiological direction left-to-right; experimental; PMID:36701471)

Literature: PMID:36701471
